One subsystem of iEC1349_Crooks, a genome-scale metabolic model of Escherichia coli ATCC 8739: 1 reaction and 1 gene.
The model file names no subsystems; reactions are grouped by the subsystem or pathway that their identifiers have in BiGG, VMH, KEGG or MetaCyc, so a group may be only a fragment of its pathway.

reaction | equation | compartment | EC | gene rule | PMID
Tartrate decarboxylase | H+ + L-tartrate -> CO2 + (R)-Glycerate | cytosol | 4.1.1.73 | ECOLC_RS09855 | -

Subsystem: Carbohydrates and related molecules